Alizapride hydrochloride
KEGG drug D07563
Also called: Plitican (TN)

Properties
Formula: C16H21N5O2. HCl
Exact mass: 351.1462
Mol weight: 351.83

Efficacy
Anti-emetic, Dopamine D2 receptor antagonist

Targets
DRD2

Pathways of the targets
Neuroactive ligand-receptor interaction (hsa04080)
Dopaminergic synapse (hsa04728)

Class
Neuropsychiatric agent
DG01478  Dopamine antagonist
DG01474  Dopamine D2-receptor antagonist
Gastrointestinal agent
DG01763  Propulsive
DG01762  Antiemetic
DG01783  Benzamide type antiemetic

Classification
Anatomical Therapeutic Chemical (ATC) classification > A ALIMENTARY TRACT AND METABOLISM > A03 DRUGS FOR FUNCTIONAL GASTROINTESTINAL DISORDERS > A03F PROPULSIVES > A03FA Propulsives > A03FA05 Alizapride
Drug groups > Neuropsychiatric agent > DG01478  Dopamine antagonist > DG01474  Dopamine D2-receptor antagonist > DG00058  Alizapride
Drug groups > Gastrointestinal agent > DG01763  Propulsive > DG00058  Alizapride
Drug groups > Gastrointestinal agent > DG01762  Antiemetic > DG01783  Benzamide type antiemetic > DG00058  Alizapride
Target-based classification of drugs > G Protein-coupled receptors > Rhodopsin family > Dopamine > DRD2

Comment
ATC code: A03FA05
Chemical structure group: DG00058

Cross-references
CAS: 59338-87-3
PubChem: 51091884
LigandBox: D07563
